Ras/ERK signal transduction pathway with emphasis on p120-RasGAP interactions
A Pathogenic Homozygous Mutation in The Pleckstrin Homology Domain of RASA1 Is Responsible for Familial Tricuspid Atresia in An Iranian Consanguineous Family. Ahoura Nozari, et al. Cell J. 2019 Spring;21(1):70-77. PMC6275424, F1

The Ras/ERK signal transduction pathway with emphasis on p120-RasGAP interactions. By the binding of growth factors, cytokines or hormones to tyrosinekinase receptors (TKR), cross phosphorylation of tyrosine residues occurs and following their dimerization, the Ras/ERK pathway is activated. RasGap proteinsincluding p120-RasGAP, neurofibromin (NF1) and RAS-P21 protein activator 2 (RASA2) are able to downregulate Ras signaling by the conversion of the active formof Ras to its inactive form (GTP-bound and GDP-bound respectively) (, ). P120-RasGAP, in a Ras-dependent manner, binds to phosphorylated TKRs. The Ras/ ERK pathway (shown by blue arrows) leads to differentiation, proliferation and migration and is involved in the development of heart valve. The inherited disordersof this pathway including NF1, Legius syndrome, Noonan, Cardiofaciocutaneous (CFC) syndrome, Costello, LEOPARD, and Capillary Malformation/ArteriovenousMalformation (CM/AVM) are indicated. Ras-independent function of RASA1 (shown by brown arrows) is promoted via the interaction between p120-RasGAP andp190 RhoGAP with the latter acting as a GAP for the Ras superfamily protein Rho (, ). P120-RasGAP also has the ability to bind phosphoinositides. The PI3K/ AKT pathway (shown by green arrows) leads to cell survival, which protects cells against apoptosis (, ).

Possible Homo sapiens genes, matched automatically to the figure's text: SHE, RASA2, KRIT1, BRAF, RHO, PPP3CA, HAND2, GRB2, TCF3
